CASR-mediated signaling via G-alpha-i (inhibitory), inhibiting adenylate cyclase) following activation by extracellular calcium (Human).
Organism: Homo sapiens
Type: Gene Ontology causal activity model
Gene products: ADCY6, CASR, GNAI1

Steps, upstream to downstream:
1. G protein-coupled receptor activity, enabled by CASR [PMID 38632411]
   input: GNAI1 [PMID 38632411]
   occurs in: plasma membrane [PMID 25766501, PMID 26386835]
   part of: intracellular calcium ion homeostasis (part of adenylate cyclase-inhibiting G protein-coupled receptor signaling pathway) [PMID 38632411]
   small-molecule activator (+): calcium(2+) (located in extracellular region)
   directly positively regulates (+) step 2 (GNAI1 G protein activity) [PMID 37963465]

2. G protein activity, enabled by GNAI1 [PMID 33762731]
   occurs in: cytoplasmic side of plasma membrane [PMID 17635935]
   part of: adenylate cyclase-inhibiting G protein-coupled receptor signaling pathway [PMID 34239069]
   directly negatively regulates (-) step 3 (ADCY6 adenylate cyclase activity) [GO_REF:0000024]

3. adenylate cyclase activity, enabled by ADCY6 [PMID 17916776, PMID 23842570]
   output: 3',5'-cyclic AMP [PMID 17916776, PMID 23842570]
   part of: adenylate cyclase-inhibiting G protein-coupled receptor signaling pathway [GO_REF:0000024]
Other statements:
- extracellular region